Regulon: THA_1503 regulon
Organism: Thermotogales bacterium TBF 19.5.1
Source: RegPrecise 3
Regulator type: Transcription factor
Size: 4 genes in 1 operons
Method: comparative genomics reconstruction; positions are relative to the first gene's start codon
Biological process: Multidrug resistance; Multidrug efflux
Regulator family: GntR/Others
Regulator locus tag: Kole_0656
Regulog: THA_1503 - Thermotogales

Regulated operons:
- THA_1504-THA_1503-THA_1502-THA_1501. Site: AGTGTTCTAATAAAGTAGAACACT at -49 (score 6.3). Genes: THA_1504 (Kole_0655): hypothetical protein; THA_1503 (Kole_0656): Transcriptional regulator, GntR family; THA_1502 (Kole_0657): ABC transporter, permease protein; THA_1501 (Kole_0658): ABC transporter, ATP-binding protein.
